UNC13B
Organism: Homo sapiens
Identifier: O14795
Protein name: Protein unc-13 homolog B

Regulation collected from pathway and interaction resources:
- RIMS1 (Regulating synaptic membrane exocytosis protein 1) activates UNC13B [CA1, Cui2007, HINT, HPRD, SIGNOR, Wang; PMID 11343654, 11797009, 12163476, 37207277, 31679900]
- CALM3 (Calmodulin-3) activates UNC13B [CA1, Cui2007, HINT, Wang; PMID 12917685, 15294163, 33961781, 35271311]
- CALM1 (Calmodulin-1) activates UNC13B [CA1, Cui2007, Wang; PMID 12917685, 15294163]
- CALM2 (Calmodulin-2) activates UNC13B [CA1, Cui2007, Wang; PMID 12917685, 15294163]
- DOC2A (Double C2-like domain-containing protein alpha) activates UNC13B [BioGRID, CA1, Cui2007, HINT, HPRD, Lit-BM-17, Wang; PMID 9736751, 9195900]
- RIMS2 (Regulating synaptic membrane exocytosis protein 2) activates UNC13B [SIGNOR; PMID 31679900]
- RIMS3 (Regulating synaptic membrane exocytosis protein 3) activates UNC13B [SIGNOR; PMID 31679900]
- AR (Androgen receptor) regulates transcription of UNC13B [HTRIdb; PMID 20610535]
- Binding partners, no direction known: DOC2B [HINT, HPRD; PMID 10488064, 33961781, 9195900]; SPTBN2 [HPRD, Lit-BM-17; PMID 9704016]; TOE1 [HPRD, SPIKE; PMID 16169070]

Intercellular roles and location: intracellular, plasma membrane
SIGNOR pathways: Neurotransmitters release